Reaction: RNA-DNA duplex <-> Nucleoside 5'-phosphate + RNA-DNA duplex (SABIO-RK)

Caenorhabditis elegans: Exoribonucleases producing XX-phosphomonoesters (EC 3.1.13), xrn-2 (Q9U299). Source: Structural basis and function of XRN2 binding by XTB domains (PMID 26779609).
  RNA-DNA duplex => RNA-DNA duplex + Nucleoside 5'-phosphate; rate law Michaelis-Menten; recombinant; pH 8, 30 °C; Vmax 1.97e-10 M s^-1, concentration(RNA-DNA duplex) 0 to 5e-07 M, Km(RNA-DNA duplex) 3.913e-07 M^-1, kcat 0.013 s^-1
Caenorhabditis elegans: Exoribonucleases producing XX-phosphomonoesters (EC 3.1.13), xrn-2 (Q9U299), paxt-1 (Q21738). Source: Structural basis and function of XRN2 binding by XTB domains (PMID 26779609).
  RNA-DNA duplex => RNA-DNA duplex + Nucleoside 5'-phosphate; rate law Michaelis-Menten; recombinant; pH 8, 30 °C; Km(RNA-DNA duplex) 2.87e-07 M^-1, kcat 0.011 s^-1, Vmax 1.68e-10 M s^-1, concentration(RNA-DNA duplex) 0 to 5e-07 M